Organism: Homo sapiens
Source: CancerGeneCensus, translocation partner

Members (4):
CLTCL1, FCGR2B, HMGA1, ZNF331

Category: ?